Metabolic and signaling networks involved in anoikis-resistance mechanism
Mechanisms for Modulating Anoikis Resistance in Cancer and the Relevance of Metabolic Reprogramming. Funmilayo O. Adeshakin, et al. Front Oncol. 2021;11:626577. PMC8039382, F2

Metabolic and signaling networks involved in anoikis-resistance mechanism. Several metabolic intermediates generate the energy required for cellular growth and survival; oncogenic activation of signaling pathways reprogram cellular metabolism to promote anoikis resistance. Metabolic pathways occur in different compartments, which involve the biosynthesis or degradation of biomolecules to supply energy needs of the cell. Glycolysis, PPP, protein, fatty acid, and nucleotide biosynthesis take place in the cytosol, while TCA and FAO occur in the mitochondria. The decarboxylation of pyruvate to acetyl-CoA takes place in the mitochondrial matrix. These metabolic pathways are interrelated with acetyl-CoA, which acts a key substrate for connecting these pathways. Metabolism is regulated by rate-limiting enzymes that allow the cell to maintain cellular homeostasis. However, the dysregulation of genes encoding these enzymes leads to metabolic perturbation that drives anoikis resistance preceding tumor metastasis. 6PGL, 6-Phosphogluconolactone; AMPK, Adenosine Monophosphate Kinase; ACC1, Acetyl Carboxylase 1; ATP, Adenosine Triphosphate; CSN, Citrate Synthase; EGFR, Epidermal Growth Factor Receptors; EMT, Epithelial-Mesenchymal Transition; ERK, Extracellular-Signal-Regulated Kinase; FAO, Fatty Acid Oxidation; FASN, Fatty Acid Synthase; FATP, Fatty Acid Transport Proteins; G3P, Glyceraldehyde-3-Phosphate; G6P, Glucose-6-Phosphate; G6PDH, Glucose-6-Phosphate Dehydrogenase; GLUT, Glucose Transporters; HIF, Hypoxia-Inducible Factors; HK, Hexokinase; IGFR, Insulin-Like Growth Factor-1 Receptor; LKB1, Liver Kinase B1; MAPK, Mitogen-Activated Protein Kinase; mTOR, Mammalian Target of Rapamycin; NF-κB, Nuclear Factor-Kappa B; PDH, Pyruvate Dehydrogenase; PEP, Phosphoenolpyruvate; PI3K, Phosphatidylinositol 3-Kinase; PPP, Pentose Phosphate Pathway; PTEN, Phosphatase and Tensin; ROS, Reactive Oxygen Species; STAT3, Signal Transducer and Activator of Transcription 3; TCA, Tricarboxylic Acid; TGF-β, Transforming Growth Factor-Beta; VLCFA, Very Long-Chain Fatty Acid.

Candidate Homo sapiens genes, from OCR of the figure and alias matching: PTEN, MTOR, MYC, FASN, STAT3, EGFR
Candidate Mus musculus genes, from OCR of the figure and alias matching: ras, Pten, Mtor, Apk, Hk, Csn, Myc, Fasn, Stat3, Egfr
